Lipopolysaccharide metabolism in Salmonella gallinarum (strain 287/91 / NCTC 13346)

Class: Bacterial outer membrane biogenesis

Member: Lipopolysaccharide core heptose(II)-phosphate phosphatase, gene ais (SG2325), UniProt B5RCC1, EC 3.1.3.-
  Location: Periplasm
  Function: Catalyzes the dephosphorylation of heptose(II) of the outer membrane lipopolysaccharide core.
  Evidence for the pathway: by sequence model
